ANXA9: innate immunity interactions
Curated in InnateDB. Organism: Homo sapiens.

APP physically associates with ANXA9 (physical association). protein array, PMID 21832049